EC 1.14.11.71: methylphosphonate hydroxylase (BRENDA)
Reaction: methylphosphonate + 2-oxoglutarate + O2 = hydroxymethylphosphonate + succinate + CO2
Class: Oxidoreductases > Acting on paired donors, with incorporation or reduction of molecular oxygen > With 2-oxoglutarate as one donor, and incorporation of one atom of oxygen into each donor
Synonyms: phnY*
MetaCyc pathways: methylphosphonate degradation III

Gama, S.; Vogt, M.; Kalina, T.; Hupp, K.; Hammerschmidt, F.; Pallitsch, K.; Zechel, D. An oxidative pathway for microbial utilization of methylphosphonic acid as a phosphate source (2019), ACS Chem. Biol., 14, 735-741 .
Organisms: Gimesia maris, Gimesia maris DSM 8797
Natural substrates and products: methylphosphonate + 2-oxoglutarate + O2 -> hydroxymethylphosphonate + succinate + CO2 [Gimesia maris, Gimesia maris DSM 8797]; 2-aminoethylphosphonic acid, ethylphosphonic acid, aminomethylphosphonic acid, phosphonoalanine and glyphosate are not substrates [Gimesia maris, Gimesia maris DSM 8797]
Metals and ions: Fe2+ (required for activity, Km value of 0.004 mM) [Gimesia maris]
KM: 0.011 mM for 2-oxoglutarate (at pH 7.0 and 25°C) [Gimesia maris]; 1.5 mM for methylphosphonate (at pH 7.0 and 25°C) [Gimesia maris]
kcat: 0.36 s-1 for methylphosphonate (at pH 7.0 and 25°C) [Gimesia maris]; 0.42 s-1 for 2-oxoglutarate (at pH 7.0 and 25°C) [Gimesia maris]
kcat/KM: 0.24 mM-1 s-1 for methylphosphonate (at pH 7.0 and 25°C) [Gimesia maris]; 80 mM-1 s-1 for 2-oxoglutarate (at pH 7.0 and 25°C) [Gimesia maris]
Cloning: expressed in Escherichia coli [Gimesia maris]
Purification: Ni-NTA column chromatography [Gimesia maris]
Names used: phnY* [Gimesia maris]